Selenocysteinyl-tRNA(Sec) biosynthesis in Bacillus cytotoxicus (strain DSM 22905 / CIP 110041 / 391-98 / NVH 391-98)

Class: Aminoacyl-tRNA biosynthesis

Sub-pathway: L-seryl-tRNA(Sec) from L-serine and tRNA(Sec)
Step 1 of 1: Serine--tRNA ligase, gene serS (Bcer98_0012), UniProt A7GJT0, EC 6.1.1.11
  tRNA(Ser) + L-serine + ATP = L-seryl-tRNA(Ser) + AMP + diphosphate + H(+) [RHEA:12292]
  tRNA(Sec) + L-serine + ATP = L-seryl-tRNA(Sec) + AMP + diphosphate + H(+) [RHEA:42580]
  Location: Cytoplasm
  Function: Catalyzes the attachment of serine to tRNA(Ser). Is also able to aminoacylate tRNA(Sec) with serine, to form the misacylated tRNA L-seryl-tRNA(Sec), which will be further converted into selenocysteinyl-tRNA(Sec).
  Evidence for the pathway: by sequence model
